Organism: Staphylococcus aureus (strain Mu50 / ATCC 700699)

Sub-pathway: UMP from uracil
Step 1 of 1: Uracil phosphoribosyltransferase, gene upp (SAV2112), UniProt P67395, EC 2.4.2.9
  UMP + diphosphate = 5-phospho-alpha-D-ribose 1-diphosphate + uracil [RHEA:13017]
  Cofactors: Mg(2+)
  Regulation: Allosterically activated by GTP.
  Function: Catalyzes the conversion of uracil and 5-phospho-alpha-D-ribose 1-diphosphate (PRPP) to UMP and diphosphate.
  Evidence for the pathway: by sequence model

Sub-pathway: UMP from uridine
Step 1 of 1: Uridine kinase, gene udk (SAV1611), UniProt P67410, EC 2.7.1.48
  uridine + ATP = UMP + ADP + H(+) [RHEA:16825]
  cytidine + ATP = CMP + ADP + H(+) [RHEA:24674]
  Location: Cytoplasm
  Evidence for the pathway: by sequence model

Pathway: UMP biosynthesis via salvage pathway (pyrimidine metabolism) in Staphylococcus aureus (strain Mu50 / ATCC 700699).
